Pathway: AMP biosynthesis via salvage pathway
Organism: Clostridium beijerinckii (strain ATCC 51743 / NCIMB 8052) (Clostridium acetobutylicum)

Class: Purine metabolism

Sub-pathway: AMP from ADP
Step 1 of 1: Adenylate kinase, gene adk (Cbei_0172), UniProt A6LPT2, EC 2.7.4.3
  AMP + ATP = 2 ADP [RHEA:12973]
  Location: Cytoplasm
  Evidence for the pathway: by sequence model

Sub-pathway: AMP from adenine
Step 1 of 1: Adenine phosphoribosyltransferase, gene apt (Cbei_1539), UniProt A6LTN5, EC 2.4.2.7
  AMP + diphosphate = 5-phospho-alpha-D-ribose 1-diphosphate + adenine [RHEA:16609]
  Location: Cytoplasm
  Evidence for the pathway: by sequence model
